MNXR185824: reaction in the MetaNetX namespace

Reaction: N-acetyldemethylphosphinothricinyl-L-alanyl-L-alanyl-[PhsC non-ribosomal peptide synthase] (MNXM164945) + H2O (WATER) = N-Acetyldemethylphosphinothricin tripeptide (MNXM5835) + ACP (MNXM740696)
Not balanced or not checked.
Compounds:
- N-acetyldemethylphosphinothricinyl-L-alanyl-L-alanyl-[PhsC non-ribosomal peptide synthase] (MNXM164945; metacycM:AcDMPT-L-Alanyl-L-Alanyl-PhsC), C26H44N6O14P2S*2, charge -2, SMILES [*]N[C@@H](COP(=O)([O-])OCC(C)(C)[C@@H](O)C(=O)NCCC(=O)NCCSC(=O)[C@H](C)NC(=O)[C@H](C)NC(=O)[C@H](CC[PH](=O)[O-])NC(C)=O)C([*])=O
- H2O (WATER; mnx:WATER), H2O, charge 0, SMILES [H]O[H]
- N-Acetyldemethylphosphinothricin tripeptide (MNXM5835; chebi:81406), C12H22N3O7P, charge 0, SMILES CC(=O)N[C@@H](CC[PH](=O)O)C(=O)N[C@@H](C)C(=O)N[C@@H](C)C(=O)O
- ACP (MNXM740696; seedM:cpd11493)

The same reaction in each source database:
- ModelSEED rxn44608: H2O + AcDMPT-L-Alanyl-L-Alanyl-PhsC = H+ + ACP + N-acetyl-demethyl-PTT
